Flavonoid biosynthesis in an organism that the file does not name
Subsystem of OptFlux repository model iCyp752, a genome-scale metabolic model of an organism that the file does not name. It holds 7 reactions and 1 gene.
The model file names no subsystems; reactions are grouped by the subsystem or pathway that their identifiers have in BiGG, VMH, KEGG or MetaCyc, so a group may be only a fragment of its pathway.

- H+ + NADPH + Naringenin <=> NADP + Apiforol in the cytosol. (2S)-flavan-4-ol:NADP+ 4-oxidoreductase (EC 1.1.1.219), encoded by PCC8801_2029.
- NADP + Leucodelphinidin <=> H+ + NADPH + Ampelopsin in the cytosol. leucodelphinidin:NADP+ 4-oxidoreductase (EC 1.1.1.219), encoded by PCC8801_2029.
- NADP + Luteoforol <=> H+ + NADPH + Eriodictyol in the cytosol. (2S)-flavan-4-ol:NADP+ 4-oxidoreductase (EC 1.1.1.219), encoded by PCC8801_2029.
- NADP + Resivit <=> H+ + NADPH + Taxifolin in the cytosol. leucocyanidin:NADP+ 4-oxidoreductase (EC 1.1.1.219), encoded by PCC8801_2029.
- NADP + cis-3,4-Leucopelargonidin <=> H+ + NADPH + Aromadendrin in the cytosol. cis-3,4-leucopelargonidin:NADP+ 4-oxidoreductase (EC 1.1.1.219), encoded by PCC8801_2029.
- NADP + 5-Deoxyleucopelargonidin <=> H+ + NADPH + Garbanzol in the cytosol. 5-deoxyleucopelargonidin:NADP+ 4-oxidoreductase (EC 1.1.1.219), encoded by PCC8801_2029.
- NADP + Fisetinin-3,4-diol <=> H+ + NADPH + Fustin in the cytosol. 5-deoxyleucocyanidin:NADP+ 4-oxidoreductase (EC 1.1.1.219), encoded by PCC8801_2029.